# zinc finger BED domain-containing protein 3
KEGG ortholog K24639
Symbol: ZBED3

## Genes in model organisms
- Homo sapiens (human): ZBED3
- Mus musculus (house mouse): Zbed3
